Candidate Homo sapiens genes, from OCR of the figure and alias matching: CASP3, CASP1, CASP10, CASP8, CASP7, CASP9, CASP2, CASP14, CASP12, CASP5, CASP6, CASP4

Caption: Pathways leading to cell death. Healthy cells respond to death-inducing stimuli by initiating a variety of molecular pathways leading to cell death. Completion of the proper pathway is a critical cellular function to ensure that the appropriate outcome is ultimately achieved in a multicellular organism. Failure to die in response to particular stimuli can result in abortive embryogenesis and organ dysfunction and contributes to the initiation of cancer. Proinflammatory death is vital in triggering appropriate immune responses or, in the extreme, may cause tissue pathology and organ dysfunction. Therefore, pathway utilization can dramatically influence biological systems. Apoptosis is a pathway leading to cell death that features the activation of initiator caspases that activate effector caspases to cleave cellular substrates. Apoptotic cells demonstrate cytoplasmic and nuclear condensation, DNA damage, formation of apoptotic bodies, maintenance of an intact plasma membrane, and exposure of surface molecules targeting intact cell corpses for phagocytosis. In the absence of phagocytosis, apoptotic bodies may proceed to lysis and secondary or apoptotic necrosis. Autophagy features degradation of cellular components within the intact dying cell in autophagic vacuoles. The morphological characteristics of autophagy include vacuolization, degradation of cytoplasmic contents, and slight chromatin condensation. Autophagic cells can also be taken up by phagocytosis. Oncosis is the prelethal pathway leading to cell death accompanied by cellular and organelle swelling and membrane breakdown, with the eventual release of inflammatory cellular contents. Pyroptosis is a pathway to cell death mediated by the activation of caspase-1, a protease that also activates the inflammatory cytokines, IL-1β, and IL-18. This pathway is therefore inherently proinflammatory. Pyroptosis also features cell lysis and release of inflammatory cellular contents. Undoubtedly, other pathways exist that have not yet been described.
Paper: Apoptosis, Pyroptosis, and Necrosis: Mechanistic Description of Dead and Dying Eukaryotic Cells . Susan L. Fink, et al. Infect Immun. 2005 Apr;73(4):1907-1916. PMC1087413, FIG. 2
Pathway figure: Pathways leading to cell death
